glutamine---tRNA ligase
EC 6.1.1.18
Class: Ligases > Forming carbon-oxygen bonds > Ligases forming aminoacyl-tRNA and related compounds
Systematic name: L-glutamine:tRNAGln ligase (AMP-forming)
Also called: glutaminyl-tRNA synthetase; glutaminyl-transfer RNA synthetase; glutaminyl-transfer ribonucleate synthetase; glutamine-tRNA synthetase; glutamine translase; glutamate-tRNA ligase; glutaminyl ribonucleic acid; GlnRS

Reaction
- ATP + L-glutamine + tRNAGln = AMP + diphosphate + L-glutaminyl-tRNAGln

Reactions in KEGG
- ATP + L-Glutamine + tRNA(Gln) <=> AMP + Diphosphate + Glutaminyl-tRNA (R03652)

Substrates
- ATP; L-glutamine; tRNA(Gln)

Products
- AMP; diphosphate; L-glutaminyl-tRNA(Gln)

Pathways
- Aminoacyl-tRNA biosynthesis (map00970)
- Metabolic pathways (map01100)

Orthologs
- glutaminyl-tRNA synthetase (QARS, glnS, K01886): human QARS1; budding yeast GLN4; Arabidopsis OVA9, AT5G19720; E. coli glnS

History
- EC 6.1.1.18 created 1972

References
- RAVEL JM et al. GLUTAMYL AND GLUTAMINYL RIBONUCLEIC ACID SYNTHETASES OF ESCHERICHIA COLI W. SEPARATION, PROPERTIES, AND STIMULATION OF ADENOSINE TRIPHOSPHATE-PYROPHOSPHATE EXCHANGE BY ACCEPTOR RIBONUCLEIC ACID. J Biol Chem 240:432-8 (1965) PMID:14253448
